Type: complex
Organism: Homo sapiens

Curated causal relations that act on it:
1. BCL10 (B-cell lymphoma/leukemia 10) is a component of [this complex].
  Evidence (PMID 15122200; Homo sapiens): CARMA1, the adaptor protein BCL-10 (B-cell lymphoma 10) and the caspase-like protein MALT1 (mucosa-associated lymphoid tissue lymphoma translocation protein 1) form a signalling complex that has a key role in antigen-receptor-mediated activation of the nuclear factor-κB (NF-κB) and JUN N-terminal kinase (JNK) pathways.
2. CARD11 (Caspase recruitment domain-containing protein 11) is a component of [this complex].
  Evidence (PMID 15122200; Homo sapiens): CARMA1, the adaptor protein BCL-10 (B-cell lymphoma 10) and the caspase-like protein MALT1 (mucosa-associated lymphoid tissue lymphoma translocation protein 1) form a signalling complex that has a key role in antigen-receptor-mediated activation of the nuclear factor-κB (NF-κB) and JUN N-terminal kinase (JNK) pathways.
3. MALT1 (Mucosa-associated lymphoid tissue lymphoma translocation protein 1) is a component of [this complex].
  Evidence (PMID 15122200; Homo sapiens): CARMA1, the adaptor protein BCL-10 (B-cell lymphoma 10) and the caspase-like protein MALT1 (mucosa-associated lymphoid tissue lymphoma translocation protein 1) form a signalling complex that has a key role in antigen-receptor-mediated activation of the nuclear factor-κB (NF-κB) and JUN N-terminal kinase (JNK) pathways.

Regulated entity: CBM
Identifier: SIGNOR-C555
Members: CARD11, BCL10, MALT1